Quercetin (part 2 of 13)
Homo sapiens, Comparative Toxicogenomics Database, MeSH D011794

- ALDOA, ARF3, CFL1, EIF4A1, ENO1, ERP29, FH, GLO1, HEBP2, HNRNPA2B1, HNRNPH3, HSPE1, KRT1, NEDD8, PEBP1, PGAM1, PGAM1A, PPIA, PRDX2, RACK1, TUFM, VDAC1 (PMID 17292933)
- ACADVL, ANXA1, ANXA2, HOOK2, HSP90B1, IDO1, IMMT, IQCF1, MYO5A, PAFAH1B1, PBRM1, POLDIP2, PRDX4, ROCK1, TSFM, ZNF624 (PMID 15221776)
- CPS1, FASN, GAPDH, LDHA, LMNB1, PGK1, PIK3C2B, POLB, POLR3C, SCN5A, THEMIS2, ZFHX3 (PMID 19207037)
- AIFM1, ATF6, ATF6B, BID, CASP4, CASP6, CYCS, ENDOG, ERN2, TNFSF10, XBP1 (PMID 30152185)
- GADD45B, TP53I3, TP63, TP73 (PMID 18331776)
- ATG7, BECN1, PIK3C3 (PMID 25293876)
- BAD, BAX, BCL2L1 (PMID 14688022)
- BCL2L11, CASP8, CASP9 (PMID 25339540)
- CAT, SOD1, SOD2 (PMID 22902249)
- COL1A1A, RUNX2, SPP1 (PMID 37690812)
- GCLC, GCLM, SQSTM (PMID 25881548)
- PRDX3, PRDX5, TFAM (PMID 21051700)
- ABCB1, CYP3A4 (PMID 26366751)
- ATG16L1, SIRT3 (PMID 40009568)
- BGLAP, DSPP (PMID 24102669)
- CASP3, CASP7 (PMID 14767529)
- CDKN1A, CDKN1B (PMID 11322924)
- CDKN2A, MAP1LC3B (PMID 28251795)
- EPAS1, TP53 (PMID 17973296)
- ESR2, FADD (PMID 24299158)
- FN1, LAMB2 (PMID 26408079)
- HIF1A, SIRT1 (PMID 22245592)
- HMOX1, NFE2L2 (PMID 16799064)
- IFNG, IL4 (PMID 12431781)
- LEP, LEPR (PMID 22230496)
- PLAT, PLAU (PMID 11236827)
- TNFRSF10A, TNFRSF10B (PMID 17548900)
- ABCA1 (PMID 24165878)
- ABCC1 (PMID 11836020)
- ABCG2 (PMID 17077187)
- AR (PMID 12391264)
- BAK1 (PMID 24368982)
- BIRC5 (PMID 14988404)
- CASP10 (PMID 20658310)
- CDH1 (PMID 27279714)
- CLDN4 (PMID 18492835)
- CYP1A1 (PMID 17177569)
- DDIT3 (PMID 19017364)
- FAS (PMID 23727915)
- FASLG (PMID 21165570)
- FOS (PMID 15090535)
- GADD45A (PMID 16211300)
- LDLR (PMID 22388943)
- MMP9 (PMID 10556937)
- NFKBIA (PMID 20386985)
- NKX3-1 (PMID 25380086)
- NQO1 (PMID 27454768)
- PON1 (PMID 20728021)
- PPARG (PMID 25765892)
- PPM1D (PMID 25078064)
- PTCH1 (PMID 33070227)
- PTEN (PMID 15829497)
- RHOA (PMID 23645742)
- SESN2 (PMID 24535669)
- SIRT6 (PMID 34219513)
- TFRC (PMID 17364964)
- THBS1 (PMID 26676551)
- TIMP1 (PMID 11414687)
- VEGFA (PMID 12469199)

Quercetin results in increased phosphorylation of protein:
- AAGAB, AASDH, ABCC1, ABLIM1, ADD1, AFAP1, AIMP1, ANKRD26, ANLN, ARHGAP29, ARHGEF16, ARID4A, ATL2, BCKDHA, BCLAF1, BLTP1, BPTF, C2CD5, CCDC138, CDC42EP1, CEP170, CFL2, CHAMP1, CHD7, CIC, CLASP1, CLN3, CSRP1, CTNND1, DAB2IP, DAPK3, DAXX, DDX54, DEPDC1B, DNAJC1, DST, EP400, ETV5, FAM234B, FAM53B, FRS2, FXR1, GBF1, GFPT1, GNL1, HDGF, HEATR6, HNRNPA2B1, HPS5, IBTK, KANK2, KIAA0930, KIAA1217, KIFAP3, LARP1, LRRC41, LRRFIP1, MAP3K1, MAP4, MCM2, MCM3AP, MCM6, MDC1, MED13, MED24, MED26, MIS18BP1, MRTFB, MTMR6, MTUS1, MYCBP2, NAV2, NCOR1, NEDD1, NF1, NFATC2IP, NIFK, NMD3, NR2C2, NSD2, NUMB, NUP188, NUP88, OPTN, OSBPL8, PAN2, PCGF6, PCYT1A, PDS5B, PGAM1, PHACTR4, PHAX, PHF3, PHF8, PI4KA, PLEC, POLR1F, POLR2A, POM121C, PPP1R12A, PPP1R37, PRCC, PRRC2C, PSMD4, PTPN12, RAI14, RALY, RBM15, RFC1, RGPD3, RICTOR, RLF, ROBO1, SAMD4B, SAP30BP, SBDS, SBF2, SCAF11, SH3KBP1, SHPRH, SLC12A4, SLC12A6, SMARCA4, SMARCAD1, SORBS1, SPIRE2, SPTBN1, SUFU, SUN1, SVIL, SYNE2, TBC1D10B, TBC1D9B, TDRD3, THOC5, TJP1, TLE3, TMEM115, TP53BP1, TRIM56, TSC2, TSPAN3, UBXN7, USP14, VAV2, WDR44, WRNIP1, XPO6, YBX3, ZC3HC1 (PMID 35688186)
- ZNF777 (PMID 35688186)
- JUN, MAPK1, MAPK3, MAPK9 (PMID 14688022)
- ATM, H2AX (PMID 15177039)
- MAPK8, RPS6KA5 (PMID 18377872)
- ACACA (PMID 19071085)
- AKT1 (PMID 24275163)
- ATF1 (PMID 20551291)
- BCL2 (PMID 16059641)
- EIF2A (PMID 19428936)
- EIF2AK2 (PMID 16794257)
- EIF2AK3 (PMID 24368982)
- ERN1 (PMID 24612139)
- NFKBIA (PMID 40009568)
- PIK3CA (PMID 37690812)
- PRKAA1 (PMID 20083342)
- STAT3 (PMID 22230496)
- TP53 (PMID 22983795)

Quercetin affects the expression of mRNA:
- ABCG2, ABHD5, ABRACL, ACER3, AGXT, ANXA3, APOC3, ARHGAP29, BMP2K, BPIFB2, CD58, CDC7, CEMIP, CENPW, CEP152, CHAC2, DKK1, DSCC1, FAM161A, FANCI, FGD6, FREM1, FXYD1, GALNT11, GCNT3, GPR146, GPX3, GSTO2, HELLS, HSPBAP1, ID2, ID3, ITIH3, LAP3, LCAT, LRRC17, MT1X, MYO6, NRP1, OAS1, PDP1, PHOSPHO2, PITPNC1, PTP4A3, RABGAP1L, RADX, RIN2, RORA, SCD, SERAC1, SKA1, SLC13A3, SLC38A6, SLC39A5, SNHG20, SOX4, SPAG4, STIM2, SVIP, TFR2, TMCC1, TMEM178A, TRIP13, UTP15, WDHD1, ZNF114 (PMID 21632981)
- CCND1, CCNE1, CDH1, CDH2, CDKN1A, MMP9, TP53 (PMID 32530119)
- MIR362, MIR424, MIRLET7B (PMID 25896587)
- CXCL8, IL10 (PMID 17717114)
- MMP2 (PMID 22871832)
- SLC5A5 (PMID 21738342)
- TRAF2 (PMID 23727915)

Quercetin results in decreased activity of protein:
- UGT1A1, UGT1A10, UGT1A3, UGT1A6, UGT1A7, UGT1A9, UGT2B7 (PMID 35063619)
- CYP1A1, POR (PMID 14633740)
- CYP2C9, CYP2D6 (PMID 18420780)
- HIF1A, JUN (PMID 20804812)
- PTGS1, PTGS2 (PMID 15155531)
- RPS6KA1, RPS6KB1 (PMID 10998351)
- SLC22A6, SLC22A8 (PMID 32159797)
- ABCC1 (PMID 11306701)
- AKR1C3 (PMID 19007764)
- ALOX12 (PMID 17027136)
- AR (PMID 16239064)
- BACE1 (PMID 31194956)
- CAT (PMID 15782287)
- CDK2 (PMID 11322924)
- CSNK2A1 (PMID 32328700)
- CTNNB1 (PMID 15670774)
- CYP19A1 (PMID 16023337)
- CYP1A2 (PMID 12949046)
- CYP1B1 (PMID 16271822)
- CYP2C19 (PMID 29753067)
- CYP2C8 (PMID 15155557)
- CYP2E1 (PMID 28232125)
- CYP3A4 (PMID 15266218)
- DHRS11 (PMID 30926317)
- GLRA1 (PMID 20719748)
- GSK3B (PMID 16968061)
- GSTP1 (PMID 15041478)
- HLCS (PMID 26303405)
- IL1B (PMID 15180920)
- MMP9 (PMID 22871832)
- NFE2L2 (PMID 22197970)
- NT5E (PMID 17643826)
- PARP1 (PMID 17884996)
- PIK3CG (PMID 16794257)
- SLC22A11 (PMID 38761188)
- SLC2A1 (PMID 14642735)
- SLC2A2 (PMID 11834736)
- TBK1 (PMID 19426678)
- TRPM7 (PMID 24647664)

Quercetin results in increased activity of protein:
- AHR, NR1I2, NR1I3 (PMID 19034627)
- CASP8, CASP9 (PMID 16158945)
- CYP2A6, NAT2 (PMID 19215233)
- ESR1, ESR2 (PMID 16118406)
- ABCB1 (PMID 34217736)
- BAX (PMID 18359480)
- CASP2 (PMID 22555976)
- CASP3 (PMID 14750173)
- CASP6 (PMID 20803121)
- CASP7 (PMID 21138867)
- CKB (PMID 16621514)
- CYP19A1 (PMID 15319488)
- CYP1A1 (PMID 10359656)
- DIO2 (PMID 17327447)
- DNMT1 (PMID 27132804)
- GSR (PMID 9920463)
- HAT1 (PMID 21165570)
- HMOX1 (PMID 17433488)
- NFE2L2 (PMID 17462537)
- NTS (PMID 18313772)
- PON1 (PMID 15169886)
- POR (PMID 15998352)
- SIRT1 (PMID 22245592)
- SLC12A2 (PMID 19251944)
- SP1 (PMID 18980244)
- TERT (PMID 21902895)
- TYR (PMID 14717847)
- VDR (PMID 26366751)

Quercetin affects the phosphorylation of protein:
- CCDC88A, CDK13, CEP55, DEK, HNRNPD, HNRNPK, MED1, MKI67, NIPBL, NUP214, PABIR1, PGRMC1, SHROOM1, SON, SP100, SQSTM1, SRRM1, SRRM2, TFPT, TJP2, CNOT12, VAPB, ZC3H4 (PMID 35688186)
- AKT1 (PMID 24001813)

Quercetin affects the localization of protein:
- CASP8, FADD, TNFRSF10A, TNFRSF10B (PMID 17876056)
- AIFM1, DDIT3 (PMID 20803121)
- CLDN1, TJP1 (PMID 19297429)
- HIF1A, JUN (PMID 20804812)
- BAX (PMID 18455702)
- CYCS (PMID 23711929)
- DIABLO (PMID 23918355)
- NFE2L2 (PMID 17433488)
- NFKB1 (PMID 23727915)
- RELA (PMID 20386985)
- SLC2A1 (PMID 26943884)

Quercetin affects the expression of protein:
- EIF3A, MAPK13, MRPS22, PPIL4, RPSA (PMID 15221776)
- BAX, BCL2 (PMID 15975156)
- CAT, SOD1 (PMID 15782287)
- CTNNB1, TCF4 (PMID 15670774)
- DMXL1 (PMID 19207037)
- TYR (PMID 21290442)

Quercetin results in increased expression of protein modified form:
- CASP3, CASP4, CASP7, EIF2S1, MAPK8, MAPK9, PARP1 (PMID 19017364)
- MAPK1, MAPK3 (PMID 24102669)
- CASP9 (PMID 22983795)
- MAPK14 (PMID 22197970)
- TP53 (PMID 26341291)

Quercetin results in decreased secretion of protein:
- CXCL10, CXCL8 (PMID 21756928)
- PTGS2, TNF (PMID 27279714)
- APOB (PMID 12612140)
- CCL2 (PMID 17191019)
- EDN1 (PMID 20021702)
- IL1B (PMID 29740324)
- IL6 (PMID 17191106)
- MMP9 (PMID 15135307)
- VEGFA (PMID 23094058)

Quercetin analog binds to protein:
- ATP5F1A, ATP5F1B, CSNK2A1, CSNK2A3, CSNK2B, EIF3F, HSP90AA1, HSPA2, RUVBL2, SF3B3, UBA1 (PMID 21798748)

Quercetin binds to protein:
- AHR (PMID 19299563)
- CEBPB (PMID 25875015)
- ESR1 (PMID 14706564)
- ESR2 (PMID 12224631)
- IDO1 (PMID 35906875)
- NQO2 (PMID 15350128)
- POTEE (PMID 33765217)
- SHBG (PMID 25349334)

Quercetin results in increased secretion of protein:
- CCL2, CXCL8 (PMID 21371465)
- APOA1 (PMID 24963805)
- CSF2 (PMID 18346843)
- IGFBP3 (PMID 16898267)
- PLAT (PMID 18419748)
- TGFB1 (PMID 7780149)
- VEGFA (PMID 17973296)

Quercetin results in increased cleavage of protein:
- CASP3, CASP7 (PMID 14688022)
- ARHGDIB (PMID 12874837)
- BID (PMID 21165570)
- CASP8 (PMID 18455702)
- CASP9 (PMID 18331776)
- MAP1LC3B (PMID 28251795)
- PARP1 (PMID 12168845)

Quercetin results in decreased expression of protein modified form:
- AKT1, ELK1, RAF1 (PMID 12653748)
- SMAD2, SMAD3 (PMID 15580028)
- JUN (PMID 27041924)
- PIK3R1 (PMID 26311153)

Quercetin metabolite results in increased expression of protein:
- BAK1, BAX, CASP3, CDKN1A, CYCB, PARP1, WEE1 (PMID 16280456)

Quercetin results in decreased expression of:
- BCL2, TNF (PMID 21867607)
- ABCB1 (PMID 16059641)
- CD36 (PMID 33686878)
- NR3C1 (PMID 8745575)

Quercetin affects the activity of protein:
- AHR (PMID 19286049)
- CYP1A1 (PMID 15760569)
- CYP1A2 (PMID 21053930)
- MMP2 (PMID 22871832)
- TYR (PMID 21290442)

Quercetin metabolite results in increased expression of mRNA:
- ADGRB1, EGR1, KRAS, TNF (PMID 36982678)

Quercetin results in increased expression of:
- HLA-B, ULBP1, ULBP2 (PMID 20386467)
- BAX (PMID 16059641)

Quercetin metabolite results in decreased expression of mRNA:
- CRADD, GADD45A, STAT1 (PMID 36982678)
- PTGS2 (PMID 14988445)

Quercetin results in increased localization of protein:
- ARNT (PMID 21756928)
- DIABLO (PMID 21138867)
- NFE2L2 (PMID 20933534)

Quercetin analog results in decreased expression of protein:
- MET, VEGFA (PMID 19877526)
- BCL2 (PMID 25289772)

Quercetin analog results in increased expression of mRNA:
- CASP3, CASP9, TP53 (PMID 25289772)

Quercetin analog results in increased expression of protein:
- CYCS, TP53 (PMID 25289772)
- NFE2L2 (PMID 27777014)

Quercetin results in increased activity of protein mutant form:
- AR (PMID 12391264)
- CFTR (PMID 15191910)

Quercetin analog results in increased cleavage of protein:
- CASP3, CASP9 (PMID 25289772)

Quercetin metabolite results in increased cleavage of protein:
- CASP3, PARP1 (PMID 19138980)

Quercetin affects the expression of:
- CDKN1A, CYCS (PMID 16059641)

Quercetin results in increased stability of protein:
- CDKN1A (PMID 12934110)
- HIF1A (PMID 19958256)

Quercetin results in decreased acetylation of protein:
- H3-4 (PMID 18377872)
- NFKB1 (PMID 21857970)

Quercetin results in decreased susceptibility to protein:
- IL1B, TNF (PMID 21211511)

Quercetin affects the expression of protein modified form:
- RB1 (PMID 14767529)
- TYR (PMID 21290442)

Quercetin analog binds to protein mutant form:
- ACTB (PMID 21798748)

Quercetin results in decreased localization of protein:
- AHR (PMID 21756928)

Quercetin metabolite binds to protein:
- ALB (PMID 15884859)

Quercetin affects the folding of protein:
- BAX (PMID 21165570)

Quercetin metabolite results in decreased expression of protein:
- BCL2 (PMID 16280456)

Quercetin affects the cleavage of protein:
- CASP3 (PMID 15975156)

Quercetin metabolite results in increased activity of protein:
- CASP3 (PMID 16280456)

Quercetin metabolite results in increased phosphorylation of protein:
- CDC25C (PMID 16280456)

Quercetin results in decreased methylation of promoter:
- CDKN2A (PMID 18974642)

Quercetin results in decreased expression of protein alternative form:
- CFLAR (PMID 18980244)

Quercetin affects the expression of mRNA alternative form:
- ESR1 (PMID 32530119)

Quercetin affects the susceptibility to protein:
- FAS (PMID 21750559)

Quercetin results in increased mutagenesis of gene:
- KMT2A (PMID 17468513)

Quercetin results in increased lipidation of protein:
- MAP1LC3B (PMID 40009568)

Quercetin affects the localization of protein modified form:
- OCLN (PMID 19297429)

Quercetin results in increased degradation of protein:
- PARP1 (PMID 16059641)

Quercetin metabolite results in decreased activity of protein:
- PTGS2 (PMID 15225597)

Quercetin results in increased susceptibility to protein:
- TNFSF10 (PMID 20096292)

Quercetin results in decreased expression of protein mutant form:
- TP53 (PMID 16720314)

Quercetin results in increased acetylation of protein:
- TP53 (PMID 25896587)

Quercetin results in increased splicing of mRNA:
- XBP1 (PMID 19017364)

Quercetin results in increased activity of protein alternative form:
- XDH (PMID 19215233)

Interactions in context:
- [Quercetin co-treated with Ascorbic Acid] results in decreased expression of ABCA1 mRNA (PMID 17639512)
- 3-methylquercetin promotes the reaction [Quercetin results in increased activity of ABCB1 protein] (PMID 34217736)
- ABCB1 protein results in decreased abundance of Quercetin (PMID 15112361)
- [ABCB1 protein results in decreased susceptibility to Doxorubicin] inhibits the reaction [Quercetin results in increased cleavage of PARP1 protein] (PMID 20438634)
- ABCB1 protein results in increased transport of Quercetin (PMID 15969930)
- Genistein promotes the reaction [Quercetin results in increased activity of ABCB1 protein] (PMID 34217736)
- morin promotes the reaction [Quercetin results in increased activity of ABCB1 protein] (PMID 34217736)
- [Quercetin co-treated with Doxorubicin] results in decreased expression of ABCB1 protein (PMID 25339540)
- Quercetin inhibits the reaction [[ABCB1 protein results in decreased susceptibility to Doxorubicin] promotes the reaction [Tetradecanoylphorbol Acetate results in increased expression of ABCB1 mRNA]] (PMID 20438634, 20438634)
- Quercetin inhibits the reaction [ABCB1 protein results in decreased uptake of Daunorubicin] (PMID 34217736)
- Quercetin inhibits the reaction [ABCB1 protein results in decreased uptake of Rhodamine 123] (PMID 34217736)
- Quercetin inhibits the reaction [ABCB1 protein results in increased secretion of Ritonavir] (PMID 15266218)
- Quercetin inhibits the reaction [Doxorubicin results in increased expression of ABCB1 mRNA] (PMID 25687049)
- Quercetin promotes the reaction [Elacridar inhibits the reaction [ABCB1 protein results in decreased uptake of Rhodamine 123]] (PMID 34217736)
- VDR promotes the reaction [Quercetin results in increased expression of ABCB1 mRNA] (PMID 26366751)
- Verapamil inhibits the reaction [ABCB1 protein results in decreased abundance of Quercetin] (PMID 15112361)
- Verapamil promotes the reaction [Quercetin results in increased activity of ABCB1 protein] (PMID 34217736)
- ABCC1 protein results in increased susceptibility to Quercetin (PMID 16156793)
- [Docetaxel co-treated with epigallocatechin gallate co-treated with Quercetin] results in decreased expression of ABCC1 protein (PMID 25655047)
- Mefloquine inhibits the reaction [Quercetin results in increased activity of ABCC1 protein] (PMID 16004972)
- Quercetin affects the reaction [ABCC1 protein results in increased hydrolysis of Adenosine Triphosphate] (PMID 16156793)
- Quercetin affects the reaction [ABCC1 protein results in increased uptake of estradiol-17 beta-glucuronide] (PMID 11306701)
- Quercetin inhibits the reaction [ABCC1 protein affects the export of S-(2,4-dinitrophenyl)glutathione] (PMID 15041478)
- Quercetin inhibits the reaction [ABCC1 protein results in increased export of fluorexon] (PMID 16156793)
- Quercetin inhibits the reaction [ABCC1 protein results in increased export of S-(2,4-dinitrophenyl)glutathione] (PMID 16156793)
- Quercetin inhibits the reaction [ABCC1 protein results in increased uptake of Leukotriene C4] (PMID 11306701)
- Quercetin promotes the reaction [ABCC1 protein results in decreased susceptibility to Vincristine] (PMID 11306701)
- Quercetin promotes the reaction [ABCC1 protein results in increased uptake of Glutathione] (PMID 12485947)
- verlukast inhibits the reaction [Quercetin results in increased activity of ABCC1 protein] (PMID 16004972)
- Quercetin inhibits the reaction [ABCC2 protein affects the export of ochratoxin A] (PMID 15955639)
- ABCC4 protein results in decreased susceptibility to Quercetin (PMID 16156793)
- Mefloquine inhibits the reaction [Quercetin results in increased activity of ABCC4 protein] (PMID 16004972)
- Quercetin affects the reaction [ABCC4 protein results in increased hydrolysis of Adenosine Triphosphate] (PMID 16156793)
- Quercetin inhibits the reaction [ABCC4 protein results in decreased susceptibility to Thioguanine] (PMID 16156793)
- Quercetin inhibits the reaction [ABCC4 protein results in increased export of Cyclic GMP] (PMID 16156793)
- Quercetin inhibits the reaction [Alprostadil promotes the reaction [ABCC4 protein results in increased hydrolysis of Adenosine Triphosphate]] (PMID 16156793)
- verlukast inhibits the reaction [Quercetin results in increased activity of ABCC4 protein] (PMID 16004972)
- ABCC5 protein results in decreased susceptibility to Quercetin (PMID 16156793)
- Quercetin inhibits the reaction [ABCC5 protein results in decreased susceptibility to Thioguanine] (PMID 16156793)
- Quercetin inhibits the reaction [ABCC5 protein results in increased export of 2',7'-bis(carboxyethyl)-5(6)-carboxyfluorescein] (PMID 16156793)
- AHR protein promotes the reaction [Quercetin results in increased expression of ABCG2 protein] (PMID 17077187)
- [Quercetin co-treated with Ascorbic Acid] results in decreased expression of ACE2 mRNA (PMID 17639512)
- Quercetin inhibits the reaction [TGFB1 protein results in increased expression of ACTA2 protein] (PMID 22871832)
- SHH protein inhibits the reaction [Quercetin results in decreased expression of ACTA2 protein] (PMID 33070227)
- [bisphenol A co-treated with Quercetin metabolite] results in increased expression of ADGRB1 mRNA (PMID 36982678)
- Quercetin inhibits the reaction [Glucose results in increased expression of AGER mRNA] (PMID 19557821)
- [Quercetin co-treated with Catechin] inhibits the reaction [AGT protein affects the localization of NCF1 protein] (PMID 22295890)
- AHR gene mutant form inhibits the reaction [Quercetin results in increased expression of CYP1A1 mRNA] (PMID 29584932)
- AHR gene mutant form inhibits the reaction [Quercetin results in increased expression of UGT1A1 mRNA] (PMID 29584932)
- AHR protein affects the reaction [Quercetin results in increased activity of CYP1A1 protein] (PMID 10359656)
- AHR protein affects the susceptibility to Quercetin (PMID 10359656)
- Quercetin binds to and results in increased activity of AHR protein (PMID 14644660, 29584932)
- [Quercetin co-treated with Methylcholanthrene] affects the activity of AHR protein (PMID 19286049)
- [Quercetin co-treated with Tetrachlorodibenzodioxin] affects the activity of AHR protein (PMID 19286049)
- Quercetin inhibits the reaction [6-formylindolo(3,2-b)carbazole results in increased localization of AHR protein] (PMID 21756928)
- Quercetin inhibits the reaction [Tetrachlorodibenzodioxin results in increased activity of AHR protein] (PMID 14644660)
- Quercetin promotes the reaction [AHR protein binds to CYP1A1 promoter] (PMID 10359656)
- Quercetin promotes the reaction [AHR protein binds to PON1 promoter] (PMID 15169886)
- Quercetin inhibits the reaction [Benzo(a)pyrene results in decreased expression of AHRR mRNA] (PMID 21256954)
- [2-(4-morpholinyl)-8-phenyl-4H-1-benzopyran-4-one co-treated with Quercetin] inhibits the reaction [INS protein results in increased phosphorylation of AKT1 protein] (PMID 18359480)
- [2-(4-morpholinyl)-8-phenyl-4H-1-benzopyran-4-one co-treated with Quercetin] results in decreased phosphorylation of AKT1 protein (PMID 20658310)
- 2-Methoxyestradiol inhibits the reaction [Quercetin results in decreased phosphorylation of AKT1 protein] (PMID 26011145)
- AKT1 protein inhibits the reaction [Quercetin results in decreased expression of BCL2 protein] (PMID 20386985)
- AKT1 protein inhibits the reaction [Quercetin results in increased cleavage of PARP1 protein] (PMID 20386985)
- AKT1 protein inhibits the reaction [Quercetin results in increased expression of BAX protein] (PMID 20386985)
- AKT1 protein modified form inhibits the reaction [Quercetin affects the localization of RELA protein] (PMID 20386985)
- AKT1 protein modified form inhibits the reaction [Quercetin results in decreased phosphorylation of CHUK protein] (PMID 20386985)
- arctigenin promotes the reaction [Quercetin results in decreased phosphorylation of AKT1 protein] (PMID 25380086)
- Cisplatin promotes the reaction [Quercetin results in decreased phosphorylation of AKT1 protein] (PMID 16082193)
- Docetaxel promotes the reaction [[epigallocatechin gallate co-treated with Quercetin] results in decreased phosphorylation of AKT1 protein] (PMID 25655047)
- [epigallocatechin gallate co-treated with Quercetin] promotes the reaction [Docetaxel results in decreased phosphorylation of AKT1 protein] (PMID 25655047)
- [epigallocatechin gallate co-treated with Quercetin] results in decreased phosphorylation of AKT1 protein (PMID 25655047)
- MIR22 inhibits the reaction [Quercetin inhibits the reaction [Lipopolysaccharides results in decreased phosphorylation of AKT1 protein]] (PMID 32329368)
- [Quercetin analog co-treated with Gold analog] results in decreased phosphorylation of AKT1 protein (PMID 27470402)
- [Quercetin co-treated with 2-Methoxyestradiol] results in decreased phosphorylation of AKT1 protein (PMID 26011145)
- [Quercetin co-treated with arctigenin] results in decreased expression of AKT1 protein (PMID 25380086)
- Quercetin inhibits the reaction [2-Methoxyestradiol results in decreased phosphorylation of AKT1 protein] (PMID 26011145)
- Quercetin inhibits the reaction [APP protein results in increased phosphorylation of and results in increased activity of AKT1 protein] (PMID 19464278)
- Quercetin inhibits the reaction [EGF protein results in increased phosphorylation of AKT1 protein] (PMID 12888923, 16619521)
- Quercetin inhibits the reaction [HGF protein results in increased phosphorylation of AKT1 protein] (PMID 19244381)
- Quercetin inhibits the reaction [INS protein results in increased phosphorylation of AKT1 protein] (PMID 18359480)
- Quercetin inhibits the reaction [Lipopolysaccharides results in decreased phosphorylation of AKT1 protein] (PMID 32329368)
- Quercetin inhibits the reaction [Oxygen deficiency results in increased phosphorylation of AKT1 protein] (PMID 20153296)
- Quercetin inhibits the reaction [Tetradecanoylphorbol Acetate results in increased phosphorylation of AKT1 protein] (PMID 20438634)
- Quercetin inhibits the reaction [TGFA protein results in increased phosphorylation of AKT1 protein] (PMID 12888923)
- Quercetin inhibits the reaction [VEGFA protein results in increased phosphorylation of AKT1 protein] (PMID 23094058)
- Quercetin promotes the reaction [arctigenin results in decreased phosphorylation of AKT1 protein] (PMID 25380086)
- Quercetin results in decreased activity of and results in decreased phosphorylation of AKT1 protein (PMID 18455702)
- Quercetin results in decreased expression of and results in decreased phosphorylation of AKT1 protein (PMID 14688022)
- Quercetin promotes the reaction [arctigenin results in decreased phosphorylation of AKT1S1 protein] (PMID 25380086)
- Quercetin inhibits the reaction [Oleic Acid results in decreased secretion of ALB protein] (PMID 23348005)
- Quercetin promotes the reaction [2,2'-azobis(2-amidinopropane) results in increased degradation of ALB protein] (PMID 11322927)
- Quercetin inhibits the reaction [ALOX12 protein results in increased chemical synthesis of 12-Hydroxy-5,8,10,14-eicosatetraenoic Acid] (PMID 17027136)
- Quercetin inhibits the reaction [ALOX5 protein results in increased chemical synthesis of Leukotriene B4] (PMID 18096136)
- [Quercetin co-treated with Ascorbic Acid] results in decreased expression of ALPI mRNA (PMID 17639512)
- [Quercetin co-treated with Ascorbic Acid] results in decreased expression of ANPEP mRNA (PMID 17639512)
- [Quercetin co-treated with Ascorbic Acid] results in increased expression of ANXA1 mRNA (PMID 17639512)
- [Quercetin co-treated with TNFSF10 protein] results in increased expression of ANXA5 protein (PMID 18377872)
- [Quercetin analog co-treated with Gold analog] results in increased expression of APAF1 protein (PMID 27470402)
- ESR1 protein affects the reaction [Quercetin results in increased secretion of APOA1 protein] (PMID 24963805)
- Fulvestrant inhibits the reaction [Quercetin results in increased secretion of APOA1 protein] (PMID 24963805)
- Ascorbic Acid promotes the reaction [Quercetin inhibits the reaction [Copper results in increased oxidation of APOB protein]] (PMID 17475462)
- [Quercetin co-treated with Ascorbic Acid] results in decreased expression of APOB mRNA (PMID 17639512)
- Quercetin inhibits the reaction [CEBPB protein results in increased expression of APOB mRNA] (PMID 25875015)
- Quercetin inhibits the reaction [Copper results in increased oxidation of APOB protein] (PMID 17475462)
- Vitamin E promotes the reaction [Quercetin inhibits the reaction [Copper results in increased oxidation of APOB protein]] (PMID 17475462)
- [Quercetin co-treated with Ascorbic Acid] results in decreased expression of APOM mRNA (PMID 17639512)
- 1H-(1,2,4)oxadiazolo(4,3-a)quinoxalin-1-one inhibits the reaction [Quercetin inhibits the reaction [APP protein results in decreased phosphorylation of CREB1 protein]] (PMID 18001288)
- KT 5823 inhibits the reaction [Quercetin inhibits the reaction [APP protein results in decreased phosphorylation of CREB1 protein]] (PMID 18001288)
- Quercetin inhibits the reaction [APP protein results in decreased phosphorylation of CREB1 protein] (PMID 18001288)
- Quercetin inhibits the reaction [APP protein results in increased abundance of Reactive Oxygen Species] (PMID 19464278)
- Quercetin inhibits the reaction [APP protein results in increased cleavage of and results in increased activity of CASP3 protein] (PMID 19464278)
- Quercetin inhibits the reaction [APP protein results in increased phosphorylation of and results in increased activity of MAPK1 protein] (PMID 19464278)
- Quercetin inhibits the reaction [APP protein results in increased phosphorylation of and results in increased activity of MAPK3 protein] (PMID 19464278)
- Quercetin inhibits the reaction [APP protein results in increased phosphorylation of and results in increased activity of MAPK8 protein] (PMID 19464278)
- Quercetin inhibits the reaction [Tunicamycin results in increased secretion of APP protein modified form] (PMID 22115781)
- [Quercetin co-treated with Ascorbic Acid] results in decreased expression of AQP3 mRNA (PMID 17639512)
- AR protein affects the reaction [[Curcumin co-treated with Quercetin] results in increased expression of BAX protein] (PMID 27132804)
- AR protein affects the reaction [[Curcumin co-treated with Quercetin] results in increased expression of CASP3 protein] (PMID 27132804)
- AR protein affects the reaction [[Curcumin co-treated with Quercetin] results in increased expression of CDKN1A protein] (PMID 27132804)
- AR protein affects the reaction [[Curcumin co-treated with Quercetin] results in increased expression of CDKN1B protein] (PMID 27132804)
- Curcumin promotes the reaction [Quercetin results in increased expression of AR mRNA] (PMID 27132804)
- Curcumin promotes the reaction [Quercetin results in increased expression of AR protein] (PMID 27132804)
- pyrazolanthrone affects the reaction [Quercetin inhibits the reaction [mibolerone results in increased expression of AR protein]] (PMID 20148354)
- Quercetin affects the reaction [mibolerone affects the localization of AR protein] (PMID 15661808)
- [Quercetin co-treated with arctigenin] results in decreased expression of AR protein (PMID 25380086)
- [Quercetin co-treated with Curcumin] results in decreased methylation of AR promoter (PMID 27132804)
- [[Quercetin co-treated with Curcumin] results in decreased methylation of AR promoter] which results in increased expression of AR mRNA (PMID 27132804, 27132804)
- [[Quercetin co-treated with Curcumin] results in decreased methylation of AR promoter] which results in increased expression of AR protein (PMID 27132804, 27132804)
- [Quercetin co-treated with mibolerone] promotes the reaction [AR protein binds to JUN protein] (PMID 20148354)
- [Quercetin co-treated with mibolerone] promotes the reaction [SP1 protein binds to JUN protein binds to AR protein] (PMID 20148354)
- Quercetin inhibits the reaction [AR protein results in increased expression of KLK3 mRNA] (PMID 11238180)
- Quercetin inhibits the reaction [mibolerone results in increased expression of AR protein] (PMID 20148354)
- Quercetin inhibits the reaction [mibolerone results in increased phosphorylation of AR protein] (PMID 15661808)
- Quercetin inhibits the reaction [SP1 protein promotes the reaction [AR protein results in increased expression of HK2 mRNA]] (PMID 15661808)
- Quercetin inhibits the reaction [SP1 protein promotes the reaction [AR protein results in increased expression of KLK3 mRNA]] (PMID 15661808)
- Quercetin inhibits the reaction [SP1 protein results in increased expression of AR mRNA] (PMID 15661808)
- Quercetin promotes the reaction [AR protein binds to SP1 protein] (PMID 15661808)
- Quercetin promotes the reaction [Curcumin results in increased expression of AR mRNA] (PMID 27132804)
- Quercetin promotes the reaction [Curcumin results in increased expression of AR protein] (PMID 27132804)
- Quercetin promotes the reaction [mibolerone promotes the reaction [SP1 protein binds to AR protein]] (PMID 15661808)
- Quercetin results in increased activity of and results in increased localization of AR protein (PMID 12391264)
- [Quercetin co-treated with Ascorbic Acid] results in increased expression of ARHGDIB mRNA (PMID 17639512)
- Quercetin promotes the reaction [6-formylindolo(3,2-b)carbazole results in increased localization of ARNT protein] (PMID 21756928)
